# Amino Acid Metabolism, Inborn Errors
Organism: Homo sapiens
Source: DisGeNet, disease

Members (13):
1. AHCY, ALDH6A1, ARG1, D2HGDH, EIF2AK4, GAMT, GCLC, MAT1A, PRODH, PSPH, SECISBP2, SLC7A7, XPC